A compound

[Properties]
* Formula: C20H16O6
* Exact mass: 352.0947
* Mol weight: 352.34

[Classification]
* Phytochemical compounds > Phenylpropanoids > Lignans > Lignans

This compound is Savinin.
KEGG compound C10880

[Cross-references]
* CAS: 493-95-8
* PubChem: 13063
* KNApSAcK: C00002624
* NIKKAJI: J15.186F
